Pathway figure: Metabolic phenotyping in the mouse model of urinary tract infection shows that 3-hydroxybutyrate in plasma is associated with infection
Paper: Metabolic phenotyping in the mouse model of urinary tract infection shows that 3-hydroxybutyrate in plasma is associated with infection. Pei Han, et al. PLoS One. 2017;12(10):e0186497. PMC5643114, F7

Caption: A. Transport of fatty acid in control mice B. Hypothesis showing impaired transport of fatty acid in the infected mice.
